Spiro Compounds
Homo sapiens, Comparative Toxicogenomics Database, MeSH D013141

Spiro Compounds analog results in decreased expression of protein:
- BAK1, BCL2, BCL2L1, BID, BIRC5, CCND1, ICAM1, MKI67 (PMID 25320076)

Spiro Compounds analog results in decreased activity of protein:
- CASP3, STAT3 (PMID 25320076)

Spiro Compounds analog results in decreased phosphorylation of protein:
- JAK1, JAK2 (PMID 25320076)

Spiro Compounds analog results in decreased expression of mRNA:
- A2M (PMID 25320076)

Spiro Compounds analog results in increased cleavage of protein:
- CASP3 (PMID 25320076)

Spiro Compounds analog results in decreased cleavage of protein:
- PARP1 (PMID 25320076)

Interactions in context:
- pervanadate analog inhibits the reaction [Spiro Compounds analog results in decreased activity of STAT3 protein] (PMID 25320076)
- Spiro Compounds analog results in decreased phosphorylation of and affects the localization of STAT3 protein (PMID 25320076)

Effects on cell and tissue processes:
- Spiro Compounds analog results in decreased cell migration, in Hep G2 Cells (PMID 25320076)
- Spiro Compounds analog results in decreased cell population proliferation, in Hep G2 Cells (PMID 25320076)
- Spiro Compounds analog results in decreased cell population proliferation, in Hepatocytes, Cell Line, Tumor (PMID 25320076)
- Spiro Compounds analog results in decreased cell population proliferation, in Stomach, Cell Line, Tumor (PMID 25320076)
- Spiro Compounds analog results in decreased cell population proliferation, in Prostate, Cell Line, Tumor (PMID 25320076)
- Spiro Compounds analog results in decreased cell population proliferation, in Breast, Cell Line, Tumor (PMID 25320076)
- Spiro Compounds analog results in decreased cell population proliferation, in Tongue, Cell Line, Tumor (PMID 25320076)
- Spiro Compounds analog results in increased negative regulation of mitotic cell cycle, in Hep G2 Cells (PMID 25320076)
